(R)-pantothenate biosynthesis in Escherichia coli (strain ATCC 9637 / CCM 2024 / DSM 1116 / LMG 11080 / NBRC 13500 / NCIMB 8666 / NRRL B-766 / W)

Class: Cofactor biosynthesis

Sub-pathway: beta-alanine from L-aspartate
Step 1 of 1: Aspartate 1-decarboxylase, gene panD (ECW_m0128), UniProt P0C7I4, EC 4.1.1.11
  L-aspartate + H(+) = beta-alanine + CO2 [RHEA:19497] PMID:381298
  Cofactors: pyruvate
  Regulation: Inhibited by hydroxylamine, phenylhydrazine, sodium borohydride, D-cycloserine, hydrazine, semicarbazine and succinic dehydrazine. L-glutamate, succinate, oxaloacetate, L-serine, L-cysteic acid, beta-hydroxy-DL-aspartate, and D-serine are competitive inhibitors.
  Location: Cytoplasm
